IST1
Type: protein
Organism: Homo sapiens
Identifier: P53990
Protein name: IST1 homolog

Curated causal relations that act on it:
ULK3 (Serine/threonine-protein kinase ULK3) down-regulates the activity of IST1 by phosphorylation.
  Evidence (PMID 26011858; Homo sapiens): ULK3 phosphorylation of IST1 is required to sustain the abscission checkpoint and inhibits IST1 function in abscission.